RHEA:65132: preaustinoid A1 + 2-oxoglutarate + O2 = preaustinoid A2 + succinate + CO2 + H2O

Left side:
- preaustinoid A1: CHEBI:69026; formula C26H36O7, charge 0; SMILES C=C1[C@@]2(C)C[C@H]3[C@]4(C)CCC(=O)OC(C)(C)[C@H]4CC[C@]3(C)[C@]1(C(=O)OC)C(=O)[C@@](C)(O)C2=O
- 2-oxoglutarate [2-oxoglutarate(2−)]: CHEBI:16810; formula C5H4O5, charge -2; SMILES O=C([O-])CCC(=O)C(=O)[O-]
- O2 [dioxygen]: CHEBI:15379; formula O2, charge 0; SMILES O=O
Right side:
- preaustinoid A2: CHEBI:156343; formula C26H34O7, charge 0; SMILES C=C1[C@@]2(C)C[C@H]3[C@]4(C)C=CC(=O)OC(C)(C)[C@H]4CC[C@]3(C)[C@]1(C(=O)OC)C(=O)[C@@](C)(O)C2=O
- succinate [succinate(2−)]: CHEBI:30031; formula C4H4O4, charge -2; SMILES O=C([O-])CCC(=O)[O-]
- CO2 [carbon dioxide]: CHEBI:16526; formula CO2, charge 0; SMILES O=C=O
- H2O [water]: CHEBI:15377; formula H2O, charge 0; SMILES O
Reaction SMILES (left to right): [H][C@@]12C[C@]3(C)C(=C)[C@@](C(=O)OC)(C(=O)[C@@](C)(O)C3=O)[C@@]1(C)CC[C@]1([H])C(C)(C)OC(=O)CC[C@@]21C.O=C([O-])CCC(=O)C(=O)[O-].O=O>>[H][C@@]12C[C@]3(C)C(=C)[C@@](C(=O)OC)(C(=O)[C@@](C)(O)C3=O)[C@@]1(C)CC[C@]1([H])C(C)(C)OC(=O)C=C[C@@]21C.O=C([O-])CCC(=O)[O-].O=C=O.[H]O[H]
Status: approved, chemically balanced.

Enzymes curated in Swiss-Prot (3 proteins, 3 organisms):
- Aspergillus nidulans (strain FGSC A4 / ATCC 38163 / CBS 112.46 / NRRL 194 / M139) (Emericella nidulans): ausE, Multifunctional dioxygenase ausE (Q5AR34; physiological direction left-to-right; experimental; PMID:23865690, PMID:29317628)
- Aspergillus calidoustus: ausE, Multifunctional dioxygenase ausE (A0A0U5GHG9; physiological direction left-to-right; by similarity)
- Penicillium brasilianum: ausE, Multifunctional dioxygenase ausE (A0A0F7TZD6; physiological direction left-to-right; by similarity)

Literature: PMID:29317628, PMID:23865690
